SynGO synapse annotation of Slc32a1
Organism: Rattus norvegicus
Type: Gene Ontology causal activity model
Rationale: In this paper, the presence of the VGAT in different parts of the brain was shown by EM (Fig. 10). Furthermore, using EM and two EM analysis method, it was shown that VGAT is a synaptic vesicle protein (Fig. 11). The two analysis method were, first: the correlation of the presence of immunogold particles and synaptic vesicles within squares placed in a lattice over the terminals, and the second: the intercenter distance between immunogold particles and synaptic vesicles that was highly significantly different from that between vesicles and points randomly distributed over the terminals (Fig.12). 22/11/2017 Pim - Based on the known transmembrane topology of the protein, the "integral component of ... membrane" term was chosen.. Experimental description: Nine adult rats (Wistar strain; Moellegaard Hansen) of 150-200 gm were deeply anesthetized with pentobarbital (100 mg/kg), the right atrium was cut open, and the animals were perfused through the left ventricle-aorta.
Gene products: Slc32a1

Annotated activities:
1. activity of Slc32a1 [electron microscopy, immunodetection assay: PMID 9822734]
   occurs in: synaptic vesicle membrane (part of GABA-ergic synapse (part of cerebellum)) [PMID 9822734]

2. activity of Slc32a1 [electron microscopy, immunodetection assay: PMID 9822734]
   occurs in: synaptic vesicle membrane (part of GABA-ergic synapse (part of hippocampal formation)) [PMID 9822734]

3. activity of Slc32a1 [electron microscopy, immunodetection assay: PMID 9822734]
   occurs in: synaptic vesicle membrane (part of GABA-ergic synapse (part of caudate-putamen)) [PMID 9822734]